A compound

Properties
Formula: C11H21NO4S
Exact mass: 263.1191
Mol weight: 263.36

Reactions
this compound + ATP <=> Coenzyme B + ADP (R08217, EC 2.7.1.-)
7-Mercaptoheptanoic acid + L-Threonine + ATP <=> this compound + ADP + Orthophosphate (R08323)

Pathways
Methane metabolism (map00680)
Metabolic pathways (map01100)
Microbial metabolism in diverse environments (map01120)

This compound is 7-Mercaptoheptanoylthreonine.
KEGG compound C16594

Cross-references
PubChem: 51090921
ChEBI: 80592
KNApSAcK: C00000768
J-GLOBAL: J2.804.049K
